C17orf85: innate immunity interactions
Curated in InnateDB. Organism: Homo sapiens.

- APP interacts with C17orf85 (physical association). protein array, PMID 21832049
- BMI1 interacts with C17orf85 (physical association). coimmunoprecipitation, epithelial cell, prostate gland, PMID 24457600; affinity chromatography technology, PMID 24457600
- RNF2 interacts with C17orf85 (physical association). anti bait coimmunoprecipitation, epithelial cell, prostate gland, PMID 24457600; affinity chromatography technology, PMID 24457600
- SUZ12 interacts with C17orf85 (physical association). anti bait coimmunoprecipitation, epithelial cell, prostate gland, PMID 24457600; affinity chromatography technology, PMID 24457600